MYBL1: pathway-derived functional interactions
Reactome functional interaction network. Organism: Homo sapiens.

- MYBL1 acts on [activation] POLR2A, POLR2B, POLR2C, POLR2D, POLR2E, POLR2F, POLR2G, POLR2H, POLR2I, POLR2J, POLR2K, POLR2L.
- MYBL1 acts on [expression control] BCL2, CLN5, DHRS2, TSC22D3.
- MYBL1 inhibits (-) and is acted on by [activation, inhibition] CEBPB, STAT6.
- MYBL1 is acted on by [expression control] CEBPA, ETS2, SP1.